A human signalling or metabolic network element (an asterisk marks a variant)

## Definition
STAG1,STAG2 == PDS5+WAPL -> CDCA5,CTCF == STAG+PDS5+WAPL

## Steps
1) STAG1,STAG2 forms a complex with PDS5+WAPL (PDS5A, PDS5B+WAPL).
2) PDS5+WAPL activates CDCA5,CTCF.
3) CDCA5,CTCF forms a complex with STAG+PDS5+WAPL (STAG1, STAG2+PDS5A, PDS5B+WAPL).

## Genes
STAG1; stromal antigen 1 (GeneID 10274)
STAG2; stromal antigen 2 (GeneID 10735)
PDS5A; PDS5 cohesin associated factor A (GeneID 23244)
PDS5B; PDS5 cohesin associated factor B (GeneID 23047)
WAPL; WAPL cohesin release factor (GeneID 23063)
CDCA5; cell division cycle associated 5 (GeneID 113130)
CTCF; CCCTC-binding factor (GeneID 10664)

The network described above: Establishment of cohesion
KEGG network element N01484, Homo sapiens
Type: Reference

## Network maps
Chromosome cohesion and segregation (nt06512)

## References
Boavida A et al. Functional Coupling between DNA Replication and Sister Chromatid Cohesion Establishment. Int J Mol Sci 22:2810 (2021) doi:10.3390/ijms22062810
Zhang N et al. PDS5A and PDS5B in Cohesin Function and Human Disease. Int J Mol Sci 22:5868 (2021) doi:10.3390/ijms22115868
Ouyang Z et al. Structural Basis and IP6 Requirement for Pds5-Dependent Cohesin Dynamics. Mol Cell 62:248-259 (2016) doi:10.1016/j.molcel.2016.02.033
Wutz G et al. ESCO1 and CTCF enable formation of long chromatin loops by protecting cohesin(STAG1) from WAPL. Elife 9:e52091 (2020) doi:10.7554/eLife.52091
